A compound

Properties:
- Formula: C33H44N7O19P3S
- Exact mass: 967.1626
- Mol weight: 967.73

Reactions:
- this compound + Piperidine <=> CoA + Piperine (R03994, EC 2.3.1.145)

Pathways:
- Biosynthesis of alkaloids derived from ornithine, lysine and nicotinic acid (map01064)

Classification:
- Lipids > FA  Fatty acyls > FA07 Fatty esters > FA0705 Fatty acyl CoAs

Name of this compound: (E,E)-Piperoyl-CoA
KEGG compound C02611

Cross-references:
- PubChem: 5596
- ChEBI: 15464
- LIPIDMAPS: LMFA07050147
- J-GLOBAL: J2.739.243A
